Curated chemical-gene interactions, Comparative Toxicogenomics Database (part 39 of 41)
Organism: Mus musculus

- Resveratrol inhibits the reaction [[the compound results in decreased regulation of circadian rhythm] which affects the abundance of Cholesterol], in Plasma (PMID 25640840)
- Resveratrol inhibits the reaction [[the compound results in decreased regulation of circadian rhythm] which affects the abundance of Triglycerides], in Plasma (PMID 25640840)
- Resveratrol inhibits the reaction [[the compound results in decreased regulation of circadian rhythm] which affects the secretion of INS1 protein], in Plasma (PMID 25640840)
- Resveratrol inhibits the reaction [[the compound results in decreased regulation of circadian rhythm] which affects the secretion of LEP protein], in Plasma (PMID 25640840)
- [the compound co-treated with Dietary Sucrose co-treated with Sodium, Dietary co-treated with Cellulose deficiency co-treated with Folic Acid deficiency co-treated with Vitamin E deficiency co-treated with Vitamin D deficiency co-treated with Starch deficiency] affects regulation of DNA methylation, in Tail (PMID 27496716)
- [[the compound co-treated with Dietary Sucrose co-treated with Sodium, Dietary co-treated with Cellulose deficiency co-treated with Folic Acid deficiency co-treated with Vitamin E deficiency co-treated with Vitamin D deficiency co-treated with Starch deficiency] affects regulation of DNA methylation] which results in decreased methylation of ESR1 gene, in Tail (PMID 27496716)
- [[the compound co-treated with Dietary Sucrose co-treated with Sodium, Dietary co-treated with Cellulose deficiency co-treated with Folic Acid deficiency co-treated with Vitamin E deficiency co-treated with Vitamin D deficiency co-treated with Starch deficiency] affects regulation of DNA methylation] which results in increased methylation of IGF2 gene, in Tail (PMID 27496716)
- 3-N-1(spermine)-7, 24-dihydroxy-5-cholestane 24-sulfate inhibits the reaction [the compound affects regulation of fat cell proliferation], in Adipose Tissue (PMID 20075852)
- the compound affects regulation of fat cell proliferation, in Adipose Tissue (PMID 20075852)
- the compound affects regulation of fatty acid metabolic process, in Liver (PMID 28283972)
- [the compound affects regulation of fatty acid metabolic process] which results in increased abundance of Fatty Acids, Nonesterified, in Liver (PMID 28283972)
- sodium arsenite inhibits the reaction [the compound affects regulation of fatty acid metabolic process], in Liver (PMID 28283972)
- sodium arsenite inhibits the reaction [[the compound affects regulation of fatty acid metabolic process] which results in increased abundance of Fatty Acids, Nonesterified], in Liver (PMID 28283972)
- the compound affects regulation of feeding behavior (PMID 31454063)
- MRI-1867 inhibits the reaction [the compound affects regulation of feeding behavior] (PMID 31454063)
- Vinyl Chloride affects the reaction [the compound affects regulation of gene expression], in Pancreas (PMID 36892438)
- bergenin inhibits the reaction [[Streptozocin co-treated with the compound] affects regulation of glucose metabolic process], in Blood (PMID 37482253)
- the compound affects regulation of glucose metabolic process, in Blood (PMID 37236577)
- [the compound co-treated with Streptozocin] results in decreased regulation of glucose metabolic process, in Blood (PMID 30129056)
- nuciferine inhibits the reaction [[the compound co-treated with Streptozocin] results in decreased regulation of glucose metabolic process], in Blood (PMID 30129056)
- [Streptozocin co-treated with the compound] affects regulation of glucose metabolic process, in Blood (PMID 37482253)
- tuberostemonine inhibits the reaction [the compound affects regulation of glucose metabolic process], in Blood (PMID 37236577)
- the compound affects regulation of lipid metabolic process, in Colon, Epithelium (PMID 29346762)
- [the compound affects regulation of lipid metabolic process] which results in decreased abundance of cholesteryl myristate, in Colon, Epithelium (PMID 29346762)
- [the compound affects regulation of lipid metabolic process] which results in decreased abundance of Diglycerides, in Colon, Epithelium (PMID 29346762)
- [the compound affects regulation of lipid metabolic process] which results in decreased abundance of oceanalin A, in Colon, Epithelium (PMID 29346762)
- [the compound affects regulation of lipid metabolic process] which results in decreased abundance of Phosphatidylethanolamines, in Colon, Epithelium (PMID 29346762)
- [the compound affects regulation of lipid metabolic process] which results in decreased abundance of Phosphatidylinositols, in Colon, Epithelium (PMID 29346762)
- [the compound affects regulation of lipid metabolic process] which results in decreased abundance of Phosphatidylserines, in Colon, Epithelium (PMID 29346762)
- [the compound affects regulation of lipid metabolic process] which results in decreased abundance of Plasmalogens, in Colon, Epithelium (PMID 29346762)
- [the compound affects regulation of lipid metabolic process] which results in decreased abundance of Triglycerides, in Colon, Epithelium (PMID 29346762)
- [the compound affects regulation of lipid metabolic process] which results in increased abundance of Acetylcholine, in Colon, Epithelium (PMID 29346762)
- [the compound co-treated with Diethylhexyl Phthalate] affects regulation of lipid metabolic process, in Blood, Serum (PMID 38199361)
- [the compound co-treated with perfluoro-n-nonanoic acid] affects regulation of lipid metabolic process, in Liver (PMID 33483757)
- [the compound co-treated with perfluorooctane sulfonic acid] affects regulation of lipid metabolic process, in Liver (PMID 33483757)
- 24-diamino-5-phenylthiazole inhibits the reaction [[APOE gene mutant form results in increased susceptibility to the compound] which affects regulation of macrophage differentiation], in Liver (PMID 32853627)
- 24-diamino-5-phenylthiazole inhibits the reaction [[[APOE gene mutant form results in increased susceptibility to the compound] which affects regulation of macrophage differentiation] which results in increased expression of CD86 protein], in Sinus of Valsalva (PMID 32853627)
- 24-diamino-5-phenylthiazole promotes the reaction [T0901317 inhibits the reaction [[APOE gene mutant form results in increased susceptibility to the compound] which results in increased regulation of macrophage differentiation]], in Sinus of Valsalva (PMID 32853627)
- [APOE gene mutant form results in increased susceptibility to the compound] which affects regulation of macrophage differentiation, in Sinus of Valsalva (PMID 32853627)
- [[APOE gene mutant form results in increased susceptibility to the compound] which affects regulation of macrophage differentiation] which results in increased expression of CD86 protein, in Sinus of Valsalva (PMID 32853627)
- T0901317 inhibits the reaction [[APOE gene mutant form results in increased susceptibility to the compound] which affects regulation of macrophage differentiation], in Sinus of Valsalva (PMID 32853627)
- T0901317 inhibits the reaction [[[APOE gene mutant form results in increased susceptibility to the compound] which affects regulation of macrophage differentiation] which results in increased expression of CD86 protein], in Sinus of Valsalva (PMID 32853627)
- T0901317 promotes the reaction [24-diamino-5-phenylthiazole inhibits the reaction [[[APOE gene mutant form results in increased susceptibility to the compound] which results in increased regulation of macrophage differentiation] which results in increased expression of CD86 protein]], in Sinus of Valsalva (PMID 32853627)
- the compound affects regulation of mitochondrial membrane potential, in Mitochondria (PMID 29755549)
- the compound affects regulation of mitochondrial membrane potential, in Erythrocytes, Mitochondria (PMID 28593471)
- the compound affects regulation of mitochondrial membrane potential, in Kidney, Mitochondria (PMID 39265716)
- [Streptozocin co-treated with the compound] affects regulation of mitochondrial membrane potential, in Epididymis, Adipose Tissue, White, Adipocytes, Mitochondria (PMID 37337224)
- [Streptozocin co-treated with the compound] affects regulation of mitochondrial membrane potential, in Kidney, Mitochondria (PMID 39265716)
- TERT protein inhibits the reaction [[Streptozocin co-treated with the compound] affects regulation of mitochondrial membrane potential], in Kidney, Mitochondria (PMID 39265716)
- tianhuang inhibits the reaction [[Streptozocin co-treated with the compound] affects regulation of mitochondrial membrane potential], in Epididymis, Adipose Tissue, White, Adipocytes, Mitochondria (PMID 37337224)
- [the compound co-treated with Cholesterol, Dietary] results in decreased regulation of plasma lipoprotein particle levels, in Plasma (PMID 34601004)
- the compound affects regulation of purine nucleobase metabolic process, in Colon, Epithelium (PMID 29346762)
- [the compound affects regulation of purine nucleobase metabolic process] which results in increased abundance of Adenosine, in Colon, Epithelium (PMID 29346762)
- [the compound affects regulation of purine nucleobase metabolic process] which results in increased abundance of Adenosine Diphosphate, in Colon, Epithelium (PMID 29346762)
- the compound affects regulation of pyrimidine nucleobase metabolic process, in Colon, Epithelium (PMID 29346762)
- [the compound affects regulation of pyrimidine nucleobase metabolic process] which results in increased abundance of Orotic Acid, in Colon, Epithelium (PMID 29346762)
- the compound affects regulation of TOR signaling, in Epididymis, Adipose Tissue (PMID 24025686)
- Quercetin inhibits the reaction [the compound affects regulation of TOR signaling], in Epididymis, Adipose Tissue (PMID 24025686)
- 9,10-Dimethyl-1,2-benzanthracene affects the reaction [[the compound co-treated with Dietary Sucrose] affects regulation of translation], in Ovary (PMID 39910959)
- [the compound co-treated with Dietary Sucrose] affects regulation of translation, in Ovary (PMID 39910959)
- [the compound affects regulation of triglyceride metabolic process] which results in increased abundance of Triglycerides, in Liver (PMID 36234935)
- torularhodin inhibits the reaction [[the compound affects regulation of triglyceride metabolic process] which results in increased abundance of Triglycerides], in Liver (PMID 36234935)
- the compound results in increased regulatory T cell apoptotic process, in Liver (PMID 17661402)
- manganese(III)-tetrakis(4-benzoic acid)porphyrin inhibits the reaction [the compound results in increased regulatory T cell apoptotic process], in Liver (PMID 17661402)
- the compound results in decreased relaxation of smooth muscle, in Colon, Muscle, Smooth (PMID 27288421)
- [Fructose co-treated with the compound] results in increased release of cytochrome c from mitochondria, in Heart, Mitochondria (PMID 28916335)
- troxerutin inhibits the reaction [[Fructose co-treated with the compound] results in increased release of cytochrome c from mitochondria], in Heart, Mitochondria (PMID 28916335)
- the compound results in decreased respiratory system process (PMID 27381457)
- the compound affects response to 5-fluorouracil, in Bone Marrow (PMID 29305999)
- the compound results in increased response to arsenic-containing substance, in Liver (PMID 28283972)
- [the compound results in increased response to arsenic-containing substance] which affects the metabolism of and results in increased susceptibility to sodium arsenite, in Liver (PMID 28283972)
- the compound results in decreased response to bisphenol A, in Tissues (PMID 27145005)
- [imidacloprid results in increased response to dietary excess] which results in increased susceptibility to the compound (PMID 27960282)
- the compound results in increased response to insecticide, in Serum (PMID 27960282)
- [the compound results in increased response to insecticide] which results in increased susceptibility to imidacloprid (PMID 27960282)
- DDT promotes the reaction [the compound affects response to insulin], in Blood (PMID 25076055)
- the compound affects response to insulin, in Blood (PMID 25076055)
- the compound inhibits the reaction [imidacloprid results in decreased response to insulin], in Serum (PMID 27960282)
- the compound results in decreased response to insulin, in Blood (PMID 26397111)
- the compound results in decreased response to insulin, in Serum (PMID 27960282)
- [DUSP8 protein affects the susceptibility to the compound] which affects response to insulin (PMID 32780722)
- imidacloprid promotes the reaction [the compound results in decreased response to insulin], in Serum (PMID 27960282)
- manganese(III)-tetrakis(4-benzoic acid)porphyrin inhibits the reaction [the compound results in decreased response to insulin], in Blood (PMID 26397111)
- MAPK8 protein affects the reaction [[DUSP8 protein affects the susceptibility to the compound] which affects response to insulin] (PMID 32780722)
- tin mesoporphyrin promotes the reaction [manganese(III)-tetrakis(4-benzoic acid)porphyrin inhibits the reaction [the compound results in decreased response to insulin]], in Blood (PMID 26397111)
- [bisphenol A diglycidyl ether results in decreased response to lipid] which results in decreased susceptibility to the compound, in Hematopoietic System (PMID 29305999)
- [kuwanon G affects response to nutrient levels] which results in decreased susceptibility to the compound, in Cardiovascular System (PMID 29355567)
- [bromodichloromethane co-treated with the compound] affects response to oxidative stress, in Liver (PMID 24211274)
- the compound results in decreased response to sucrose (PMID 38838945)
- [Vinyl Chloride co-treated with the compound co-treated with Dietary Carbohydrates] affects RNA methylation, in Liver (PMID 37061008)
- the compound promotes the reaction [[Cadmium results in increased RNA modification] which results in increased abundance of N-methyladenosine], in Testis (PMID 36084736)
- the compound promotes the reaction [[[Cadmium results in increased RNA modification] which results in increased abundance of N-methyladenosine] which results in increased methylation of STRA8 mRNA], in Testis (PMID 36084736)
- the compound results in increased RNA modification, in Testis (PMID 36084736)
- [the compound results in increased RNA modification] which results in increased abundance of N-methyladenosine, in Testis (PMID 36084736)
- [[the compound results in increased RNA modification] which results in increased abundance of N-methyladenosine] which results in increased methylation of STRA8 mRNA, in Testis (PMID 36084736)
- [APOE protein affects the susceptibility to the compound] which affects S-adenosylhomocysteine metabolic process, in Plasma (PMID 28475147)
- [[APOE protein affects the susceptibility to the compound] which affects S-adenosylhomocysteine metabolic process] which affects the abundance of S-Adenosylhomocysteine, in Plasma (PMID 28475147)
- [APOE protein affects the susceptibility to the compound] which affects S-adenosylmethionine metabolic process, in Plasma (PMID 28475147)
- [[APOE protein affects the susceptibility to the compound] which affects S-adenosylmethionine metabolic process] which affects the abundance of S-Adenosylmethionine, in Plasma (PMID 28475147)
- Diethylhexyl Phthalate promotes the reaction [[[Streptozocin co-treated with the compound co-treated with Dietary Sugars] affects serotonin biosynthetic process] which results in decreased abundance of Serotonin], in Brain (PMID 32303808)
- [Streptozocin co-treated with the compound co-treated with Dietary Sugars] affects serotonin biosynthetic process, in Brain (PMID 32303808)
- [[Streptozocin co-treated with the compound co-treated with Dietary Sugars] affects serotonin biosynthetic process] which results in decreased abundance of Serotonin, in Brain (PMID 32303808)
- Cadmium promotes the reaction [the compound affects spermatogenesis], in Spermatozoa (PMID 36084736)
- Cadmium promotes the reaction [the compound results in decreased spermatogenesis], in Spermatozoa (PMID 36084736)
- the compound promotes the reaction [Acrylamide results in decreased spermatogenesis], in Spermatogonia (PMID 20158387)
- the compound promotes the reaction [Acrylamide results in decreased spermatogenesis], in Spermatozoa (PMID 20158387)
- the compound promotes the reaction [Cadmium results in decreased spermatogenesis], in Spermatozoa (PMID 36084736)
- the compound results in decreased spermatogenesis, in Epididymis, Spermatozoa (PMID 37952698)
- the compound results in decreased spermatogenesis, in Spermatozoa (PMID 36084736)
- SR 48692 affects the reaction [the compound results in decreased spermatogenesis], in Epididymis, Spermatozoa (PMID 37952698)
- [Cadmium co-treated with the compound] results in decreased sperm motility, in Spermatozoa (PMID 36084736)
- the compound results in decreased sperm motility, in Spermatozoa (PMID 36084736)
- Melatonin inhibits the reaction [[Particulate Matter co-treated with the compound] results in decreased sperm motility], in Testis, Spermatozoa (PMID 37994397)
- [Particulate Matter co-treated with the compound] results in decreased sperm motility, in Testis, Spermatozoa (PMID 37994397)
- [[perfluorohexanesulfonic acid co-treated with the compound co-treated with Dietary Carbohydrates] affects sphingomyelin metabolic process] which affects the abundance of Sphingomyelins, in Serum (PMID 32991729)
- [[perfluorooctane sulfonic acid co-treated with the compound co-treated with Dietary Carbohydrates] affects sphingomyelin metabolic process] which affects the abundance of Sphingomyelins, in Serum (PMID 32991729)
- celastrol inhibits the reaction [the compound results in decreased succinate dehydrogenase activity], in Quadriceps Muscle (PMID 35679966)
- the compound results in decreased succinate dehydrogenase activity, in Quadriceps Muscle (PMID 35679966)
- celastrol inhibits the reaction [the compound results in decreased succinate dehydrogenase (ubiquinone) activity], in Quadriceps Muscle, Mitochondria (PMID 35679966)
- the compound results in decreased succinate dehydrogenase (ubiquinone) activity, in Quadriceps Muscle, Mitochondria (PMID 35679966)
- [Streptozocin co-treated with the compound] results in decreased succinate dehydrogenase (ubiquinone) activity, in Kidney, Mitochondria (PMID 39265716)
- TERT protein inhibits the reaction [[Streptozocin co-treated with the compound] results in decreased succinate dehydrogenase (ubiquinone) activity], in Kidney, Mitochondria (PMID 39265716)
- the compound results in increased superoxide anion generation, in Kidney Glomerulus (PMID 26980705)
- SMPD1 protein affects the reaction [the compound results in increased superoxide anion generation], in Kidney Glomerulus (PMID 26980705)
- 2-(2,5-difluorophenyl)-5-(2-(methylsulfonyl)-2,6-dihydropyrrolo(3,4-c)pyrazol-5(4H)-yl)tetrahydro-2H-pyran-3-amine inhibits the reaction [the compound results in decreased superoxide dismutase activity], in Liver (PMID 34533252)
- 7-hydroxycoumarin inhibits the reaction [the compound results in decreased superoxide dismutase activity], in Liver (PMID 24661945)
- AM 251 inhibits the reaction [the compound results in decreased superoxide dismutase activity], in Liver (PMID 26847930)
- [APOE protein affects the susceptibility to the compound] which affects superoxide dismutase activity, in Liver (PMID 32976958)
- Atorvastatin inhibits the reaction [[APOE protein affects the susceptibility to the compound] which affects superoxide dismutase activity], in Liver (PMID 32976958)
- bisphenol A promotes the reaction [the compound results in decreased superoxide dismutase activity], in Liver (PMID 33265944)
- [the compound co-treated with Arsenic] results in increased superoxide dismutase activity, in Lung (PMID 29741077)
- [the compound co-treated with Streptozocin] results in decreased superoxide dismutase activity, in Liver (PMID 27769711)
- the compound promotes the reaction [Acrylamide results in decreased superoxide dismutase activity], in Epididymis, Spermatozoa (PMID 20158387)
- the compound promotes the reaction [Acrylamide results in decreased superoxide dismutase activity], in Epididymis (PMID 20158387)
- the compound results in decreased superoxide dismutase activity, in Liver (PMID 22198281, 24661945, 26548909)
- the compound results in decreased superoxide dismutase activity, in Erythrocytes (PMID 26680107)
- the compound results in decreased superoxide dismutase activity, in Kidney (PMID 26680107)
- the compound results in decreased superoxide dismutase activity, in Testis (PMID 37952698)
- Diethylhexyl Phthalate promotes the reaction [[Streptozocin co-treated with the compound co-treated with Dietary Sugars] results in decreased superoxide dismutase activity], in Brain (PMID 32303808)
- Diethylhexyl Phthalate promotes the reaction [[Streptozocin co-treated with the compound] results in decreased superoxide dismutase activity], in Liver (PMID 33484791)
- esculetin inhibits the reaction [[the compound co-treated with Streptozocin] results in decreased superoxide dismutase activity], in Liver (PMID 27769711)
- [Fructose co-treated with the compound] results in decreased superoxide dismutase activity, in Heart, Mitochondria (PMID 28916335)
- gastrodin inhibits the reaction [the compound results in decreased superoxide dismutase activity], in Liver (PMID 26634892)
- ginkgolide B inhibits the reaction [[APOE protein affects the susceptibility to the compound] which affects superoxide dismutase activity], in Liver (PMID 32976958)
- Hymecromone inhibits the reaction [the compound results in decreased superoxide dismutase activity], in Liver (PMID 24661945)
- naringin inhibits the reaction [the compound results in decreased superoxide dismutase activity], in Liver (PMID 22198281)
- neohesperidin inhibits the reaction [the compound results in decreased superoxide dismutase activity], in Liver (PMID 32759940)
- NFE2L2 protein affects the reaction [the compound results in decreased superoxide dismutase activity], in Liver (PMID 27311796)
- scutellarin inhibits the reaction [[Streptozocin co-treated with the compound] results in decreased superoxide dismutase activity], in Heart (PMID 34610774)
- SR 48692 affects the reaction [the compound results in decreased superoxide dismutase activity], in Testis (PMID 37952698)
- [Streptozocin co-treated with the compound co-treated with Dietary Sugars] results in decreased superoxide dismutase activity, in Brain (PMID 32303808)
- [Streptozocin co-treated with the compound] results in decreased superoxide dismutase activity, in Heart (PMID 34610774)
- [Streptozocin co-treated with the compound] results in decreased superoxide dismutase activity, in Liver (PMID 33484791)
- testosterone 17 beta-cypionate promotes the reaction [the compound results in decreased superoxide dismutase activity], in Liver (PMID 29704577)
- Thymol inhibits the reaction [the compound results in decreased superoxide dismutase activity], in Erythrocytes (PMID 26680107)
- Thymol inhibits the reaction [the compound results in decreased superoxide dismutase activity], in Kidney (PMID 26680107)
- trelagliptin inhibits the reaction [the compound results in decreased superoxide dismutase activity], in Liver (PMID 33421258)
- troxerutin inhibits the reaction [[Fructose co-treated with the compound] results in decreased superoxide dismutase activity], in Heart, Mitochondria (PMID 28916335)
- [the compound co-treated with Tetrachlorodibenzodioxin] results in decreased swimming behavior (PMID 38838945)
- the compound results in increased T cell migration, in Kidney Glomerulus (PMID 24508291)
- PYCARD gene mutant form inhibits the reaction [the compound results in increased T cell migration], in Kidney Glomerulus (PMID 24508291)
- the compound affects testosterone biosynthetic process, in Testis (PMID 37952698)
- [the compound affects testosterone biosynthetic process] which results in decreased abundance of Testosterone, in Testis (PMID 37952698)
- SR 48692 affects the reaction [[the compound affects testosterone biosynthetic process] which results in decreased abundance of Testosterone], in Testis (PMID 37952698)
- the compound affects tissue homeostasis, in Groin, Adipose Tissue (PMID 30597221)
- Plant Oils inhibits the reaction [the compound affects tissue homeostasis], in Groin, Adipose Tissue (PMID 30597221)
- the compound affects tricarboxylic acid cycle, in Colon, Epithelium (PMID 29346762)
- [the compound affects tricarboxylic acid cycle] which results in increased abundance of 3-Hydroxybutyric Acid, in Colon, Epithelium (PMID 29346762)
- [the compound affects tricarboxylic acid cycle] which results in increased abundance of Aconitic Acid, in Colon, Epithelium (PMID 29346762)
- celastrol inhibits the reaction [[the compound affects tricarboxylic acid metabolic process] which results in decreased abundance of Citric Acid], in Quadriceps Muscle (PMID 35679966)
- the compound affects tricarboxylic acid metabolic process, in Quadriceps Muscle (PMID 35679966)
- [the compound affects tricarboxylic acid metabolic process] which results in decreased abundance of Citric Acid, in Quadriceps Muscle (PMID 35679966)
- 3-(4-(4-(3-methyl-1-phenyl-1H-pyrazol-5-yl)piperazin-1-yl)pyrrolidin-2-ylcarbonyl)thiazolidine affects the reaction [[the compound co-treated with Sodium Glutamate] affects triglyceride biosynthetic process], in Liver (PMID 26670228)
- 3-N-1(spermine)-7, 24-dihydroxy-5-cholestane 24-sulfate inhibits the reaction [the compound results in increased triglyceride biosynthetic process], in Serum (PMID 28899902)
- 7-hydroxycoumarin inhibits the reaction [the compound results in increased triglyceride biosynthetic process], in Plasma (PMID 24661945)
- [azoxystrobin co-treated with the compound] affects triglyceride biosynthetic process, in Plasma (PMID 24726979)
- [azoxystrobin co-treated with the compound] affects triglyceride biosynthetic process, in Liver (PMID 24726979)
- [Cholesterol, Dietary co-treated with the compound] results in increased triglyceride biosynthetic process, in Serum (PMID 30208301)
- Curcumin inhibits the reaction [the compound results in increased triglyceride biosynthetic process], in Blood (PMID 27208389)
- Curcumin inhibits the reaction [the compound results in increased triglyceride biosynthetic process], in Liver (PMID 27208389)
- [[CYP3A11 protein co-treated with CYP3A16 protein co-treated with CYP3A25 protein co-treated with CYP3A41A protein co-treated with CYP3A44 protein co-treated with CYP3A57 protein co-treated with CYP3A59 protein] affects the susceptibility to the compound] which affects triglyceride biosynthetic process, in Liver (PMID 29738703)
- deoxypodophyllotoxin inhibits the reaction [the compound results in increased triglyceride biosynthetic process], in Liver, Hepatocytes (PMID 30148990)
- the compound affects the reaction [APOE protein affects triglyceride biosynthetic process], in Plasma (PMID 24017971)
- [the compound affects the susceptibility to Tetrachlorodibenzodioxin] which results in increased triglyceride biosynthetic process, in Liver (PMID 28774668)
- [the compound co-treated with 5-aminoisoquinolinone] results in decreased triglyceride biosynthetic process, in Liver (PMID 27984176)
- [the compound co-treated with bisphenol A] results in increased triglyceride biosynthetic process, in Liver (PMID 24959901)
- [the compound co-treated with Dietary Sucrose] inhibits the reaction [[bisphenol A co-treated with Diethylhexyl Phthalate co-treated with Tetrachlorodibenzodioxin co-treated with 2,4,5,2',4',5'-hexachlorobiphenyl] results in decreased triglyceride biosynthetic process], in Plasma (PMID 30722647)
- [the compound co-treated with Dietary Sucrose] results in increased triglyceride biosynthetic process, in Liver (PMID 28433925)
- [the compound co-treated with Dietary Sugars] results in increased triglyceride biosynthetic process, in Liver (PMID 28611668)
- [the compound co-treated with N-(oxo-5,6-dihydrophenanthridin-2-yl)-N,N-dimethylacetamide hydrochloride] results in decreased triglyceride biosynthetic process, in Liver (PMID 27984176)
- [the compound co-treated with olaparib] results in decreased triglyceride biosynthetic process, in Liver (PMID 27984176)
- [the compound co-treated with Sodium Glutamate] affects triglyceride biosynthetic process, in Liver (PMID 26670228)
- [the compound co-treated with Streptozocin] results in increased triglyceride biosynthetic process, in Liver (PMID 27769711)
- the compound results in decreased triglyceride biosynthetic process, in Serum (PMID 27311796)
- the compound results in increased triglyceride biosynthetic process, in Plasma (PMID 21719015, 24508291, 24661945)
- the compound results in increased triglyceride biosynthetic process, in Liver (PMID 24959901, 24998970, 26634892)
- the compound results in increased triglyceride biosynthetic process, in Serum (PMID 22447684, 26911551, 28899902)
- the compound results in increased triglyceride biosynthetic process, in Blood (PMID 21971952, 27208389, 30910812)
- the compound results in increased triglyceride biosynthetic process, in Kidney (PMID 26423427, 26680107)
- the compound results in increased triglyceride biosynthetic process, in Feces (PMID 29852127)
- the compound results in increased triglyceride biosynthetic process, in Liver, Hepatocytes (PMID 30148990)

Compound: Dietary Fats (MeSH D004041)
